ANO6: pathway-derived functional interactions
Reactome functional interaction network. Organism: Homo sapiens.

ANO6 acts on [activation] TMPRSS2.
ANO6 is acted on by [activation] CLCA1, CLCA2, CLCA4.